Nickel(2+)
KEGG compound C19609
Also called: Ni2+; Ni(II)

Properties:
* Formula: Ni
* Exact mass: 57.9353
* Mol weight: 58.69

Reactions:
* Sirohydrochlorin + Nickel(2+) <=> Nickel-sirohydrochlorin + 2 H+ (R11626, EC 4.99.1.11)
* Ni(II)-pyridinium-3,5-bisthiocarboxylate mononucleotide <=> Pyridinium-3,5-bisthiocarboxylate mononucleotide + Nickel(2+) (R11921, EC 4.99.1.12)

Pathways:
* ABC transporters (map02010)

Cross-references:
* CAS: 14701-22-5
* PubChem: 124490278
* PDB-CCD: NI[PDBj]
